Curated chemical-gene interactions, Comparative Toxicogenomics Database
Organism: Mus musculus

The compound results in increased expression of mRNA:
- Ccnd1, Ccne1, Ptgs2, Stat3, Tbx21 (PMID 25556216)
- Ifng, Il2, Il4, Tnf (PMID 16368982)
- Hdac1, Hdac2, Hdac8 (PMID 24200994)

The compound results in increased expression of protein:
- Ccl5, Cxcl1, Il1b (PMID 32872332)
- Ifng, Il2, Tnf (PMID 20616203)
- Csf3, Il6 (PMID 22646800)
- Ccl2 (PMID 32754917)
- Cd69 (PMID 24200994)
- Il10 (PMID 32612530)

The compound results in decreased expression of mRNA:
- Hdac10, Hdac4, Hdac5, Hdac6, Hdac7, Hdac9 (PMID 24200994)
- Foxo3, Runx1, Smad3, Tgfb1 (PMID 25556216)

The compound affects the expression of mRNA:
- Csf1r, Foxp3, Mir34a, Nos1, Socs1 (PMID 32612530)

The compound results in increased secretion of protein:
- Ifng, Il2, Il4, Tnf (PMID 16368982)
- Il6 (PMID 24200994)

The compound results in increased expression of:
- Mir132, Mir155, Mir20b, Mir222, Mir31 (PMID 25556216)

The compound results in decreased expression of:
- Mir192, Mir193a, Mir34a, Mirlet7e (PMID 25556216)

The compound results in decreased expression of protein:
- Csf1r, Tgfb1 (PMID 32612530)
- Sirt1 (PMID 22646800)

The compound affects the localization of protein:
- Rela (PMID 22646800)

Interactions in context:
- [Dronabinol co-treated with the compound] affects the expression of AIFM2 mRNA (PMID 32872332)
- [Resveratrol co-treated with the compound] results in increased expression of ARG1 protein (PMID 22646800)
- [Dronabinol co-treated with the compound] affects the expression of ATG10 mRNA (PMID 32872332)
- [Dronabinol co-treated with the compound] affects the expression of ATG5 mRNA (PMID 32872332)
- [Dronabinol co-treated with the compound] affects the expression of BAD mRNA (PMID 32872332)
- [Dronabinol co-treated with the compound] affects the expression of BAX mRNA (PMID 32872332)
- [Dronabinol co-treated with the compound] affects the expression of CASP1 mRNA (PMID 32872332)
- [Dronabinol co-treated with the compound] affects the expression of CASP14 mRNA (PMID 32872332)
- the compound results in increased expression of and results in increased secretion of CCL11 protein (PMID 25556216)
- Dronabinol inhibits the reaction [the compound results in increased expression of CCL2 protein] (PMID 32754917, 32872332)
- the compound results in increased expression of and results in increased secretion of CCL2 protein (PMID 25556216)
- the compound results in increased expression of and results in increased secretion of CCL3 protein (PMID 25556216)
- [Dronabinol co-treated with the compound] affects the expression of CCL5 protein (PMID 32754917)
- Dronabinol inhibits the reaction [the compound results in increased expression of CCL5 protein] (PMID 32872332)
- [the compound co-treated with Chloramphenicol] results in increased expression of CCNB1 (PMID 18559535)
- 3,3'-diindolylmethane inhibits the reaction [the compound results in increased expression of CD69 protein] (PMID 24200994)
- indole-3-carbinol inhibits the reaction [the compound results in increased expression of CD69 protein] (PMID 24200994)
- MC1568 promotes the reaction [the compound results in increased expression of CD69 protein] (PMID 24200994)
- mocetinostat inhibits the reaction [the compound results in increased expression of CD69 protein] (PMID 24200994)
- trichostatin A inhibits the reaction [the compound results in increased expression of CD69 protein] (PMID 24200994)
- [Dronabinol co-treated with the compound] affects the expression of COA4 mRNA (PMID 32872332)
- [Dronabinol co-treated with the compound] affects the expression of COA8 mRNA (PMID 32872332)
- [Dronabinol co-treated with the compound] affects the expression of COX18 mRNA (PMID 32872332)
- [Dronabinol co-treated with the compound] affects the expression of COX4 mRNA (PMID 32872332)
- [Dronabinol co-treated with the compound] affects the expression of COX4I1 mRNA (PMID 32872332)
- [Dronabinol co-treated with the compound] affects the expression of COX6A1 mRNA (PMID 32872332)
- [Dronabinol co-treated with the compound] affects the expression of COX7A1 mRNA (PMID 32872332)
- Dronabinol affects the reaction [the compound affects the expression of CSF1R mRNA] (PMID 32612530)
- Dronabinol inhibits the reaction [the compound results in decreased expression of CSF1R protein] (PMID 32612530)
- MIR34A mRNA affects the reaction [the compound affects the expression of CSF1R mRNA] (PMID 32612530)
- the compound results in increased expression of and results in increased secretion of CSF3 protein (PMID 25556216)
- Resveratrol inhibits the reaction [the compound results in increased expression of CSF3 protein] (PMID 22646800)
- Dronabinol inhibits the reaction [the compound results in increased expression of CXCL1 protein] (PMID 32872332)
- the compound results in increased expression of and results in increased secretion of CXCL1 protein (PMID 25556216)
- [Dronabinol co-treated with the compound] affects the expression of DEFB1 mRNA (PMID 32754917)
- [Dronabinol co-treated with the compound] affects the expression of DEFB2 mRNA (PMID 32754917)
- Dronabinol affects the reaction [the compound affects the expression of FOXP3 mRNA] (PMID 32612530)
- MIR34A mRNA affects the reaction [the compound affects the expression of FOXP3 mRNA] (PMID 32612530)
- 3,3'-diindolylmethane inhibits the reaction [the compound results in increased expression of HDAC1 mRNA] (PMID 24200994)
- indole-3-carbinol inhibits the reaction [the compound results in increased expression of HDAC1 mRNA] (PMID 24200994)
- 3,3'-diindolylmethane promotes the reaction [the compound results in decreased expression of HDAC10 mRNA] (PMID 24200994)
- 3,3'-diindolylmethane inhibits the reaction [the compound results in increased expression of HDAC2 mRNA] (PMID 24200994)
- indole-3-carbinol inhibits the reaction [the compound results in increased expression of HDAC2 mRNA] (PMID 24200994)
- indole-3-carbinol promotes the reaction [the compound results in decreased expression of HDAC4 mRNA] (PMID 24200994)
- 3,3'-diindolylmethane promotes the reaction [the compound results in decreased expression of HDAC5 mRNA] (PMID 24200994)
- indole-3-carbinol inhibits the reaction [the compound results in decreased expression of HDAC6 mRNA] (PMID 24200994)
- 3,3'-diindolylmethane inhibits the reaction [the compound results in increased expression of HDAC8 mRNA] (PMID 24200994)
- indole-3-carbinol inhibits the reaction [the compound results in increased expression of HDAC8 mRNA] (PMID 24200994)
- [Dronabinol co-treated with the compound] affects the expression of HRK mRNA (PMID 32872332)
- 3,3'-diindolylmethane inhibits the reaction [the compound results in increased secretion of IFNG protein] (PMID 24200994)
- Dronabinol inhibits the reaction [the compound results in increased expression of IFNG protein] (PMID 32612530, 32754917, 32872332)
- the compound results in increased expression of and results in increased secretion of IFNG protein (PMID 25556216)
- indole-3-carbinol inhibits the reaction [the compound results in increased secretion of IFNG protein] (PMID 24200994)
- MC1568 promotes the reaction [the compound results in increased secretion of IFNG protein] (PMID 24200994)
- Methanol promotes the reaction [the compound results in increased expression of IFNG protein] (PMID 20616203)
- mocetinostat inhibits the reaction [the compound results in increased secretion of IFNG protein] (PMID 24200994)
- [propionic acid co-treated with the compound] affects the expression of IFNG protein (PMID 32754917)
- trichostatin A inhibits the reaction [the compound results in increased secretion of IFNG protein] (PMID 24200994)
- Dronabinol promotes the reaction [the compound results in increased expression of IL10 protein] (PMID 32612530)
- [propionic acid co-treated with the compound] affects the expression of IL10 protein (PMID 32754917)
- the compound results in increased expression of and results in increased secretion of [IL12A protein binds to IL12B protein] (PMID 25556216)
- [propionic acid co-treated with the compound] affects the expression of IL17A protein (PMID 32754917)
- the compound results in increased expression of and results in increased secretion of IL1A protein (PMID 25556216)
- Dronabinol inhibits the reaction [the compound results in increased expression of IL1B protein] (PMID 32872332)
- [propionic acid co-treated with the compound] affects the expression of IL1B protein (PMID 32754917)
- 3,3'-diindolylmethane inhibits the reaction [the compound results in increased secretion of IL2 protein] (PMID 24200994)
- Cyclosporine inhibits the reaction [the compound results in increased expression of IL2 protein] (PMID 7871569)
- Dronabinol inhibits the reaction [the compound results in increased expression of IL2 protein] (PMID 32872332)
- indole-3-carbinol inhibits the reaction [the compound results in increased secretion of IL2 protein] (PMID 24200994)
- MC1568 promotes the reaction [the compound results in increased secretion of IL2 protein] (PMID 24200994)
- Methanol promotes the reaction [the compound results in increased expression of IL2 protein] (PMID 20616203)
- mocetinostat inhibits the reaction [the compound results in increased secretion of IL2 protein] (PMID 24200994)
- trichostatin A inhibits the reaction [the compound results in increased secretion of IL2 protein] (PMID 24200994)
- 3,3'-diindolylmethane inhibits the reaction [the compound results in increased secretion of IL6 protein] (PMID 24200994)
- Dronabinol inhibits the reaction [the compound results in increased expression of IL6 protein] (PMID 32872332)
- the compound results in increased expression of and results in increased secretion of IL6 protein (PMID 25556216)
- indole-3-carbinol inhibits the reaction [the compound results in increased secretion of IL6 protein] (PMID 24200994)
- MC1568 inhibits the reaction [the compound results in increased secretion of IL6 protein] (PMID 24200994)
- mocetinostat inhibits the reaction [the compound results in increased secretion of IL6 protein] (PMID 24200994)
- Resveratrol inhibits the reaction [the compound results in increased expression of IL6 protein] (PMID 22646800)
- trichostatin A inhibits the reaction [the compound results in increased secretion of IL6 protein] (PMID 24200994)
- [Dronabinol co-treated with the compound] affects the expression of LYZ1 mRNA (PMID 32754917)
- [Dronabinol co-treated with the compound] affects the expression of LYZ2 mRNA (PMID 32754917)
- MIF protein affects the susceptibility to the compound (PMID 9892616)
- [Dronabinol co-treated with the compound] affects the expression of MIR185 mRNA (PMID 32872332)
- Dronabinol affects the reaction [the compound affects the expression of MIR34A mRNA] (PMID 32612530)
- MIR34A mRNA affects the reaction [the compound affects the expression of NOS1 mRNA] (PMID 32612530)
- [Dronabinol co-treated with the compound] affects the expression of MUC2 mRNA (PMID 32754917)
- [Dronabinol co-treated with the compound] affects the expression of MUC5AC protein (PMID 32754917)
- [Dronabinol co-treated with the compound] affects the expression of MUC5B mRNA (PMID 32754917)
- [Dronabinol co-treated with the compound] affects the expression of MUC5B protein (PMID 32754917)
- [Dronabinol co-treated with the compound] affects the expression of NKIRAS2 mRNA (PMID 32872332)
- Dronabinol affects the reaction [the compound affects the expression of NOS1 mRNA] (PMID 32612530)
- [Dronabinol co-treated with the compound] affects the expression of OCLN mRNA (PMID 32754917)
- Resveratrol inhibits the reaction [the compound affects the localization of RELA protein] (PMID 22646800)
- [Dronabinol co-treated with the compound] affects the expression of RUNX3 mRNA (PMID 32872332)
- [Resveratrol co-treated with the compound] results in increased expression of SIRT1 mRNA (PMID 22646800)
- Resveratrol inhibits the reaction [the compound results in decreased expression of SIRT1 protein] (PMID 22646800)
- [Dronabinol co-treated with the compound] affects the expression of SLC25A3 mRNA (PMID 32872332)
- [Dronabinol co-treated with the compound] affects the expression of SLC25A39 mRNA (PMID 32872332)
- Dronabinol affects the reaction [the compound affects the expression of SOCS1 mRNA] (PMID 32612530)
- [Dronabinol co-treated with the compound] results in increased expression of TGFB1 protein (PMID 32754917)
- Dronabinol inhibits the reaction [the compound results in decreased expression of TGFB1 protein] (PMID 32612530)
- [Dronabinol co-treated with the compound] affects the expression of TJP1 mRNA (PMID 32754917)
- 3,3'-diindolylmethane inhibits the reaction [the compound results in increased secretion of TNF protein] (PMID 24200994)
- Cannabidiol inhibits the reaction [the compound results in increased secretion of TNF protein] (PMID 32345916)
- Cyclosporine inhibits the reaction [the compound results in increased expression of TNF protein] (PMID 7871569)
- Dronabinol inhibits the reaction [the compound results in increased expression of TNF protein] (PMID 32612530, 32754917, 32872332)
- indole-3-carbinol inhibits the reaction [the compound results in increased secretion of TNF protein] (PMID 24200994)
- MC1568 promotes the reaction [the compound results in increased secretion of TNF protein] (PMID 24200994)
- Methanol promotes the reaction [the compound results in increased expression of TNF protein] (PMID 20616203)
- mocetinostat inhibits the reaction [the compound results in increased secretion of TNF protein] (PMID 24200994)
- trichostatin A inhibits the reaction [the compound results in increased secretion of TNF protein] (PMID 24200994)

Effects on cell and tissue processes:
- the compound results in increased apoptotic DNA fragmentation, in Thymocytes (PMID 7543492)
- Tacrolimus promotes the reaction [the compound results in increased apoptotic DNA fragmentation], in Thymocytes (PMID 7543492)
- Cyclosporine inhibits the reaction [the compound results in increased apoptotic process], in T-Lymphocytes, Cells, Cultured (PMID 7871569)
- [Dronabinol co-treated with the compound] affects apoptotic process, in Lung, Leukocytes, Mononuclear (PMID 32872332)
- [Dronabinol co-treated with the compound] affects apoptotic process, in T-Lymphocytes, Cells, Cultured (PMID 32872332)
- the compound results in increased apoptotic process, in T-Lymphocytes (PMID 7543492)
- the compound results in increased apoptotic process, in T-Lymphocytes, Cells, Cultured (PMID 7871569)
- [the compound results in increased lymphocyte activation] which results in increased apoptotic process, in T-Lymphocytes (PMID 7543492)
- Leflunomide inhibits the reaction [the compound results in increased apoptotic process], in T-Lymphocytes, Cells, Cultured (PMID 7871569)
- [propionylcarnitine co-treated with the compound] affects apoptotic process, in T-Lymphocytes, Cells, Cultured (PMID 32872332)
- Tacrolimus promotes the reaction [the compound results in increased apoptotic process], in T-Lymphocytes (PMID 7543492)
- [Dronabinol co-treated with the compound] affects ATP metabolic process, in Spleen, Cells, Cultured (PMID 32872332)
- [Dronabinol co-treated with the compound] affects carnitine metabolic process, in Serum (PMID 32872332)
- [[Dronabinol co-treated with the compound] affects carnitine metabolic process] which affects the abundance of Carnitine, in Serum (PMID 32872332)
- [[Dronabinol co-treated with the compound] affects carnitine metabolic process] which affects the abundance of Lysine, in Serum (PMID 32872332)
- [[Dronabinol co-treated with the compound] affects carnitine metabolic process] which affects the abundance of N-acetylmethionine, in Serum (PMID 32872332)
- [[Dronabinol co-treated with the compound] affects carnitine metabolic process] which affects the abundance of propionylcarnitine, in Serum (PMID 32872332)
- [the compound co-treated with Chloramphenicol] results in increased cell differentiation, in T-Lymphocytes (PMID 18559535)
- Dronabinol inhibits the reaction [the compound results in increased cell population proliferation], in T-Lymphocytes, Cells, Cultured (PMID 32872332)
- the compound results in increased cell population proliferation, in T-Lymphocytes, Cells, Cultured (PMID 32872332)
- propionylcarnitine inhibits the reaction [the compound results in increased cell population proliferation], in T-Lymphocytes, Cells, Cultured (PMID 32872332)
- [Dronabinol co-treated with the compound] affects cellular respiration, in Spleen, Cells, Cultured (PMID 32872332)
- Dronabinol inhibits the reaction [the compound results in increased leukocyte migration involved in inflammatory response], in Lung (PMID 32612530, 32872332)
- the compound results in increased leukocyte migration involved in inflammatory response, in Lung (PMID 32612530, 32872332)
- [Dronabinol co-treated with the compound] affects lipopolysaccharide metabolic process, in Lung (PMID 32754917)
- [Dronabinol co-treated with the compound] affects lipopolysaccharide metabolic process, in Serum (PMID 32754917)
- the compound results in increased lymphocyte activation, in T-Lymphocytes (PMID 18559535)
- the compound results in increased lymphocyte activation, in Thymocytes (PMID 7543492)
- the compound results in increased macrophage activation, in Peritoneum, Macrophages, Cells, Cultured (PMID 11161985)
- Dronabinol inhibits the reaction [the compound results in increased mononuclear cell migration], in Lung (PMID 32612530)
- the compound results in increased mononuclear cell migration, in Lung (PMID 32612530)
- the compound results in increased myeloid leukocyte migration, in Lung, Myeloid Cells (PMID 22646800)
- Resveratrol promotes the reaction [the compound results in increased myeloid leukocyte migration], in Lung, Myeloid Cells (PMID 22646800)
- alpha-naphthoflavone inhibits the reaction [Resveratrol promotes the reaction [the compound affects positive regulation of apoptotic process]], in Spleen, Leukocytes, Cells, Cultured (PMID 22646800)
- CASP3 protein affects the reaction [Resveratrol promotes the reaction [the compound affects positive regulation of apoptotic process]], in Spleen, Leukocytes, Cells, Cultured (PMID 22646800)
- CASP8 protein affects the reaction [Resveratrol promotes the reaction [the compound affects positive regulation of apoptotic process]], in Spleen, Leukocytes, Cells, Cultured (PMID 22646800)
- the compound affects positive regulation of apoptotic process, in Spleen, Leukocytes, Cells, Cultured (PMID 22646800)
- the compound affects positive regulation of apoptotic process, in Lung, Endothelial Cells, Cells, Cultured (PMID 22646800)
- Resveratrol inhibits the reaction [the compound affects positive regulation of apoptotic process], in Lung, Endothelial Cells, Cells, Cultured (PMID 22646800)
- Resveratrol promotes the reaction [the compound affects positive regulation of apoptotic process], in Spleen, Leukocytes, Cells, Cultured (PMID 22646800)
- Tamoxifen inhibits the reaction [Resveratrol promotes the reaction [the compound affects positive regulation of apoptotic process]], in Spleen, Leukocytes, Cells, Cultured (PMID 22646800)
- the compound affects positive regulation of cytokine production involved in inflammatory response, in Lung (PMID 22646800)
- Resveratrol inhibits the reaction [the compound affects positive regulation of cytokine production involved in inflammatory response], in Lung (PMID 22646800)
- the compound affects positive regulation of granulocyte colony-stimulating factor production, in Lung (PMID 22646800)
- Resveratrol inhibits the reaction [the compound affects positive regulation of granulocyte colony-stimulating factor production], in Lung (PMID 22646800)
- the compound affects positive regulation of inflammatory response, in Lung (PMID 22646800)
- Resveratrol inhibits the reaction [the compound affects positive regulation of inflammatory response], in Lung (PMID 22646800)
- the compound affects positive regulation of interleukin-12 production, in Lung (PMID 22646800)
- the compound affects positive regulation of interleukin-12 production, in Serum (PMID 22646800)
- Resveratrol inhibits the reaction [the compound affects positive regulation of interleukin-12 production], in Lung (PMID 22646800)
- Resveratrol inhibits the reaction [the compound affects positive regulation of interleukin-12 production], in Serum (PMID 22646800)
- 3,3'-diindolylmethane inhibits the reaction [the compound affects positive regulation of interleukin-2 production], in Spleen, T-Lymphocytes, Cells, Cultured (PMID 24200994)
- the compound affects positive regulation of interleukin-2 production, in Spleen, T-Lymphocytes, Cells, Cultured (PMID 24200994)
- indole-3-carbinol inhibits the reaction [the compound affects positive regulation of interleukin-2 production], in Spleen, T-Lymphocytes, Cells, Cultured (PMID 24200994)
- MC1568 promotes the reaction [the compound affects positive regulation of interleukin-2 production], in Spleen, T-Lymphocytes, Cells, Cultured (PMID 24200994)
- mocetinostat inhibits the reaction [the compound affects positive regulation of interleukin-2 production], in Spleen, T-Lymphocytes, Cells, Cultured (PMID 24200994)
- trichostatin A inhibits the reaction [the compound affects positive regulation of interleukin-2 production], in Spleen, T-Lymphocytes, Cells, Cultured (PMID 24200994)
- 3,3'-diindolylmethane inhibits the reaction [the compound affects positive regulation of interleukin-6 production], in Spleen, T-Lymphocytes, Cells, Cultured (PMID 24200994)
- the compound affects positive regulation of interleukin-6 production, in Spleen, T-Lymphocytes, Cells, Cultured (PMID 24200994)
- the compound affects positive regulation of interleukin-6 production, in Lung (PMID 22646800)
- the compound affects positive regulation of interleukin-6 production, in Serum (PMID 22646800)
- indole-3-carbinol inhibits the reaction [the compound affects positive regulation of interleukin-6 production], in Spleen, T-Lymphocytes, Cells, Cultured (PMID 24200994)
- MC1568 inhibits the reaction [the compound affects positive regulation of interleukin-6 production], in Spleen, T-Lymphocytes, Cells, Cultured (PMID 24200994)
- mocetinostat inhibits the reaction [the compound affects positive regulation of interleukin-6 production], in Spleen, T-Lymphocytes, Cells, Cultured (PMID 24200994)
- Resveratrol inhibits the reaction [the compound affects positive regulation of interleukin-6 production], in Lung (PMID 22646800)
- Resveratrol inhibits the reaction [the compound affects positive regulation of interleukin-6 production], in Serum (PMID 22646800)
- trichostatin A inhibits the reaction [the compound affects positive regulation of interleukin-6 production], in Spleen, T-Lymphocytes, Cells, Cultured (PMID 24200994)
- the compound affects positive regulation of NIK/NF-kappaB signaling, in Lung, Lymphocytes, Cells, Cultured (PMID 22646800)
- Resveratrol inhibits the reaction [the compound affects positive regulation of NIK/NF-kappaB signaling], in Lung, Lymphocytes, Cells, Cultured (PMID 22646800)
- 3,3'-diindolylmethane inhibits the reaction [the compound affects positive regulation of T cell activation], in Spleen, T-Lymphocytes, Cells, Cultured (PMID 24200994)
- the compound affects positive regulation of T cell activation, in Spleen, T-Lymphocytes, Cells, Cultured (PMID 24200994)
- indole-3-carbinol inhibits the reaction [the compound affects positive regulation of T cell activation], in Spleen, T-Lymphocytes, Cells, Cultured (PMID 24200994)
- MC1568 affects the reaction [the compound affects positive regulation of T cell activation], in Spleen, T-Lymphocytes, Cells, Cultured (PMID 24200994)
- mocetinostat inhibits the reaction [the compound affects positive regulation of T cell activation], in Spleen, T-Lymphocytes, Cells, Cultured (PMID 24200994)
- trichostatin A inhibits the reaction [the compound affects positive regulation of T cell activation], in Spleen, T-Lymphocytes, Cells, Cultured (PMID 24200994)
- 3,3'-diindolylmethane inhibits the reaction [the compound affects positive regulation of T cell cytokine production], in Spleen, T-Lymphocytes, Cells, Cultured (PMID 24200994)
- the compound affects positive regulation of T cell cytokine production, in Spleen, T-Lymphocytes, Cells, Cultured (PMID 24200994)
- indole-3-carbinol inhibits the reaction [the compound affects positive regulation of T cell cytokine production], in Spleen, T-Lymphocytes, Cells, Cultured (PMID 24200994)
- MC1568 affects the reaction [the compound affects positive regulation of T cell cytokine production], in Spleen, T-Lymphocytes, Cells, Cultured (PMID 24200994)
- mocetinostat inhibits the reaction [the compound affects positive regulation of T cell cytokine production], in Spleen, T-Lymphocytes, Cells, Cultured (PMID 24200994)
- trichostatin A inhibits the reaction [the compound affects positive regulation of T cell cytokine production], in Spleen, T-Lymphocytes, Cells, Cultured (PMID 24200994)
- the compound affects positive regulation of T cell migration, in Lung, T-Lymphocytes (PMID 22646800)
- Resveratrol inhibits the reaction [the compound affects positive regulation of T cell migration], in Lung, T-Lymphocytes (PMID 22646800)
- 3,3'-diindolylmethane inhibits the reaction [the compound affects positive regulation of T cell proliferation], in Lymph Nodes, T-Lymphocytes (PMID 24200994)
- Dronabinol inhibits the reaction [the compound results in increased positive regulation of T cell proliferation], in Lymph Nodes, CD4-Positive T-Lymphocytes (PMID 27268054)
- the compound affects positive regulation of T cell proliferation, in Lymph Nodes, T-Lymphocytes (PMID 24200994)
- the compound results in increased positive regulation of T cell proliferation, in Lymph Nodes, T-Lymphocytes (PMID 22646800)
- the compound results in increased positive regulation of T cell proliferation, in Spleen, Cells (PMID 25556216)
- the compound results in increased positive regulation of T cell proliferation, in Lymph Nodes, CD4-Positive T-Lymphocytes (PMID 27268054)
- indole-3-carbinol inhibits the reaction [the compound affects positive regulation of T cell proliferation], in Lymph Nodes, T-Lymphocytes (PMID 24200994)
- SR 144528 inhibits the reaction [Dronabinol inhibits the reaction [the compound results in increased positive regulation of T cell proliferation]], in Lymph Nodes, CD4-Positive T-Lymphocytes (PMID 27268054)
- 3,3'-diindolylmethane inhibits the reaction [the compound affects positive regulation of tumor necrosis factor production], in Spleen, T-Lymphocytes, Cells, Cultured (PMID 24200994)
- the compound affects positive regulation of tumor necrosis factor production, in Spleen, T-Lymphocytes, Cells, Cultured (PMID 24200994)
- indole-3-carbinol inhibits the reaction [the compound affects positive regulation of tumor necrosis factor production], in Spleen, T-Lymphocytes, Cells, Cultured (PMID 24200994)
- MC1568 promotes the reaction [the compound affects positive regulation of tumor necrosis factor production], in Spleen, T-Lymphocytes, Cells, Cultured (PMID 24200994)
- mocetinostat inhibits the reaction [the compound affects positive regulation of tumor necrosis factor production], in Spleen, T-Lymphocytes, Cells, Cultured (PMID 24200994)
- trichostatin A inhibits the reaction [the compound affects positive regulation of tumor necrosis factor production], in Spleen, T-Lymphocytes, Cells, Cultured (PMID 24200994)
- 3,3'-diindolylmethane inhibits the reaction [the compound affects positive regulation of type II interferon production], in Spleen, T-Lymphocytes, Cells, Cultured (PMID 24200994)
- the compound affects positive regulation of type II interferon production, in Spleen, T-Lymphocytes, Cells, Cultured (PMID 24200994)
- indole-3-carbinol inhibits the reaction [the compound affects positive regulation of type II interferon production], in Spleen, T-Lymphocytes, Cells, Cultured (PMID 24200994)
- MC1568 promotes the reaction [the compound affects positive regulation of type II interferon production], in Spleen, T-Lymphocytes, Cells, Cultured (PMID 24200994)
- mocetinostat inhibits the reaction [the compound affects positive regulation of type II interferon production], in Spleen, T-Lymphocytes, Cells, Cultured (PMID 24200994)
- trichostatin A inhibits the reaction [the compound affects positive regulation of type II interferon production], in Spleen, T-Lymphocytes, Cells, Cultured (PMID 24200994)
- the compound affects positive regulation of vascular permeability, in Lung (PMID 22646800)
- Resveratrol inhibits the reaction [the compound affects positive regulation of vascular permeability], in Lung (PMID 22646800)
- [Dronabinol co-treated with the compound] affects regulation of mitochondrial membrane potential, in Lung, Leukocytes, Mononuclear, Mitochondrial Membranes (PMID 32872332)
- [Dronabinol co-treated with the compound] affects regulation of mitochondrial membrane potential, in T-Lymphocytes, Cells, Cultured, Mitochondrial Membranes (PMID 32872332)
- [propionylcarnitine co-treated with the compound] affects regulation of mitochondrial membrane potential, in T-Lymphocytes, Cells, Cultured, Mitochondrial Membranes (PMID 32872332)
- [Dronabinol co-treated with the compound] affects short-chain fatty acid metabolic process, in Colon (PMID 32754917)
- [[Dronabinol co-treated with the compound] affects short-chain fatty acid metabolic process] which affects the abundance of Acetic Acid, in Colon (PMID 32754917)
- [[Dronabinol co-treated with the compound] affects short-chain fatty acid metabolic process] which affects the abundance of Butyric Acid, in Colon (PMID 32754917)
- [[Dronabinol co-treated with the compound] affects short-chain fatty acid metabolic process] which affects the abundance of propionic acid, in Colon (PMID 32754917)

Compound: enterotoxin B, staphylococcal (MeSH C031818)
